Benzgalantamine
KEGG drug group DG03314

## Class
  Neuropsychiatric agent
  DG01595  Cholinesterase inhibitor
  DG01593  Acetylcholinesterase inhibitor
  DG01968  Antidementia agent

## Members
  D12930  Benzgalantamine (USAN/INN)
  D12931  Benzgalantamine gluconate (USAN)  <US>

## Comment
  ATC code: N06DA06
